RAP2B (RAP2B, member of RAS oncogene family)
Signalling relations curated in SPIKE. Organism: Homo sapiens.

Interacts with: RUNDC3A (Y2H) [PMID 16189514]; PDE6D (IP) [PMID 16189514]